Pathway: pyridoxal 5'-phosphate biosynthesis
Organism: Methanococcus aeolicus (strain ATCC BAA-1280 / DSM 17508 / OCM 812 / Nankai-3)

Class: Cofactor biosynthesis

Member: Pyridoxal 5'-phosphate synthase subunit PdxS, gene pdxS (Maeo_1316), UniProt A6UWM0, EC 4.3.3.6
  aldehydo-D-ribose 5-phosphate + D-glyceraldehyde 3-phosphate + L-glutamine = pyridoxal 5'-phosphate + L-glutamate + phosphate + 3 H2O + H(+) [RHEA:31507]
  Function: Catalyzes the formation of pyridoxal 5'-phosphate from ribose 5-phosphate (RBP), glyceraldehyde 3-phosphate (G3P) and ammonia. The ammonia is provided by the PdxT subunit. Can also use ribulose 5-phosphate and dihydroxyacetone phosphate as substrates, resulting from enzyme-catalyzed isomerization of RBP and G3P, respectively.
  Evidence for the pathway: by sequence model
Member: Pyridoxal 5'-phosphate synthase subunit PdxT, gene pdxT (Maeo_1439), UniProt A6UWZ3, EC 4.3.3.6, 3.5.1.2
  aldehydo-D-ribose 5-phosphate + D-glyceraldehyde 3-phosphate + L-glutamine = pyridoxal 5'-phosphate + L-glutamate + phosphate + 3 H2O + H(+) [RHEA:31507]
  L-glutamine + H2O = L-glutamate + NH4(+) [RHEA:15889]
  Evidence for the pathway: by sequence model
